Curated chemical-gene interactions, Comparative Toxicogenomics Database
Organism: Mus musculus

Effects on cell and tissue processes:
- the compound inhibits the reaction [Cadmium results in decreased cellular metabolic process], in Osteoblasts, Cell Line, Transformed (PMID 33396178)

Compound: verdinexor (MeSH C000593855)
